DNAAF5 (HEAT repeat containing 2)
Signalling relations curated in SPIKE. Organism: Homo sapiens.

Interacts with: ZBTB16 (Y2H) [PMID 16169070]; FEZ1 (Y2H) [PMID 16169070, 17145710]; SAP18 (Y2H) [PMID 17145710]; PGRMC1 (Y2H) [PMID 17145710, 17353931]; CIAO1 (Y2H) [PMID 17145710, 17353931]; NEK6 (Y2H) [PMID 17145710]; PNKP (Y2H) [PMID 17145710, 17353931]; PTP4A3 (Y2H) [PMID 17145710, 17353931]; PHLDA3 (Y2H) [PMID 17145710, 17353931]; TSC22D1 (Y2H) [PMID 17145710, 17353931]; GSTK1 (Y2H) [PMID 17145710, 17353931]; CASP4 (Y2H) [PMID 17145710, 17353931]; BRF2 (Y2H) [PMID 17145710, 17353931]; ILK (Y2H) [PMID 17145710, 17353931]; MAGEA6 (Y2H) [PMID 17145710, 17353931]; MAGED1 (Y2H) [PMID 17145710, 17353931]; ARF6 (Y2H) [PMID 17145710]